EC 2.1.3.1: methylmalonyl-CoA carboxytransferase

Reaction catalysed:
- (S)-methylmalonyl-CoA + pyruvate = propanoyl-CoA + oxaloacetate
Other names: methylmalonyl-CoA carboxyltransferase; transcarboxylase
Comments:
- A biotinyl-protein, containing cobalt and zinc.
- The enzyme, described from the bacterium Propionibacterium shermanii, is unique among the biotin-dependent enzymes in that it catalyzes carboxyl transfer between two organic molecules, utilizing two separate carboxyltransferase domains.
- The enzyme is a very large complex, consisting of a hexameric central core of 12S subunits surrounded by six 5S subunit dimers, each connected to the central core by twelve 1.3S biotin carrier subunits.
Class: Transferases (EC 2.-.-.-) > Transferring one-carbon groups (EC 2.1.-.-) > Carboxy- and carbamoyltransferases (EC 2.1.3.-)
Rhea reactions: (S)-methylmalonyl-CoA + pyruvate = propanoyl-CoA + oxaloacetate (RHEA:20764)
Cofactors recorded on its proteins: Co(2+) (1)

Swiss-Prot proteins (3 in 1 organisms):
- Propionibacterium freudenreichii subsp. shermanii: Q8GBW6, Q70AC7, P02904
